Adjuvants, Immunologic
Mus musculus, Comparative Toxicogenomics Database, MeSH D000276

Adjuvants, Immunologic results in increased expression of mRNA:
- Brd4 (PMID 25656449)

Interactions in context:
- Adjuvants, Immunologic inhibits the reaction [K-12 lipopolysaccharide results in increased secretion of CXCL10 protein] (PMID 17404311)
- MYD88 protein affects the reaction [Adjuvants, Immunologic inhibits the reaction [K-12 lipopolysaccharide results in increased secretion of CXCL10 protein]] (PMID 17404311)
- [K-12 lipopolysaccharide co-treated with Adjuvants, Immunologic] results in increased secretion of IL1B protein modified form (PMID 17404311)
- MYD88 protein affects the reaction [[K-12 lipopolysaccharide co-treated with Adjuvants, Immunologic] results in increased secretion of IL1B protein modified form] (PMID 17404311)
- [K-12 lipopolysaccharide co-treated with Adjuvants, Immunologic] results in increased secretion of IL6 protein (PMID 17404311)
- MYD88 protein affects the reaction [[K-12 lipopolysaccharide co-treated with Adjuvants, Immunologic] results in increased secretion of IL6 protein] (PMID 17404311)

Effects on cell and tissue processes:
- Adjuvants, Immunologic results in increased B cell differentiation, in Germinal Center (PMID 25656449)
- (+)-JQ1 compound inhibits the reaction [Adjuvants, Immunologic results in increased B cell differentiation], in Germinal Center (PMID 25656449)
- Adjuvants, Immunologic results in increased germinal center formation, in Spleen (PMID 25656449)
- (+)-JQ1 compound inhibits the reaction [Adjuvants, Immunologic results in increased germinal center formation], in Spleen (PMID 25656449)
